Conceptual model of host–microbe–sugar in oral mucosal health
Cariogenic microorganisms induce oral epithelial atypia through host-microbiome-high sugar diet interactions. Yan Wu, et al. NPJ Biofilms Microbiomes. 2026;12(NA). PMC13272819, F8

Schematic illustration of early responses to a sugar-rich diet and colonization by S. mutans and C. albicans. Both localized oral epithelial barrier disruption and systemic alterations, including shifts in salivary and gut microbiota and serum metabolites, contribute to epithelial changes characterized by hyperplasia and parakeratosis. Arrows represent interactions among oral microbial communities, host epithelial responses, and systemic metabolic pathways, refl ecting oral–gut axis involvement in the development of dysbiosis
